RHEA:69727: 2-phenylacetate + ATP + H(+) = phenylacetyl-AMP + diphosphate

Left side:
- 2-phenylacetate [phenylacetate]: CHEBI:18401; formula C8H7O2, charge -1; SMILES O=C([O-])Cc1ccccc1
- ATP [ATP(4−)]: CHEBI:30616; formula C10H12N5O13P3, charge -4; SMILES Nc1ncnc2c1ncn2[C@@H]1O[C@H](COP(=O)([O-])OP(=O)([O-])OP(=O)([O-])[O-])[C@@H](O)[C@H]1O
- H(+) [hydron]: CHEBI:15378; formula H, charge 1; SMILES [H+]
Right side:
- phenylacetyl-AMP [phenylacetyl-AMP(1−)]: CHEBI:188354; formula C18H19N5O8P, charge -1; SMILES Nc1ncnc2c1ncn2[C@@H]1O[C@H](COP(=O)([O-])OC(=O)Cc2ccccc2)[C@@H](O)[C@H]1O
- diphosphate [diphosphate(3−)]: CHEBI:33019; formula HO7P2, charge -3; SMILES O=P([O-])([O-])OP(=O)([O-])O
Reaction SMILES (left to right): O=C([O-])CC1=CC=CC=C1.NC1=NC=NC2=C1N=CN2[C@@H]1O[C@H](COP(=O)([O-])OP(=O)([O-])OP(=O)([O-])[O-])[C@@H](O)[C@H]1O.[H+]>>NC1=NC=NC2=C1N=CN2[C@@H]1O[C@H](COP(=O)([O-])OC(=O)CC2=CC=CC=C2)[C@@H](O)[C@H]1O.O=P([O-])([O-])OP(=O)([O-])O
Status: approved, chemically balanced.
Comment: RHEA:69727 part of RHEA:20956
Specific form of: a carboxylate + ATP + H(+) = an acyl-AMP + diphosphate (RHEA:56896)

Literature: PMID:27102732, PMID:34260306
